Organism: Clostridium novyi (strain NT)

Member: 7-cyano-7-deazaguanine synthase, gene queC (NT01CX_2386), UniProt A0Q1F7, EC 6.3.4.20
  7-carboxy-7-carbaguanine + NH4(+) + 2 ATP => 7-cyano-7-carbaguanine + 2 AMP + 2 diphosphate + 2 H(+) [RHEA:27982]
  7-carboxy-7-carbaguanine + ATP + H(+) => 7-carboxyadenylyl-7-carbaguanine + diphosphate [RHEA:85175]
  7-carboxyadenylyl-7-carbaguanine + NH4(+) => 7-amido-7-carbaguanine + AMP + 2 H(+) [RHEA:85179]
  7-amido-7-carbaguanine + ATP => 7-iminomethyladenylyl-7-carbaguanine + diphosphate [RHEA:85183]
  7-iminomethyladenylyl-7-carbaguanine => 7-cyano-7-carbaguanine + AMP + H(+) [RHEA:85187]
  Cofactors: Zn(2+)
  Function: Catalyzes the ATP-dependent conversion of 7-carboxy-7-deazaguanine (CDG) to 7-cyano-7-deazaguanine (preQ(0)).
  Evidence for the pathway: by sequence model

Pathway: 7-cyano-7-deazaguanine biosynthesis (purine metabolism) in Clostridium novyi (strain NT).
